Pathway figure: Top network of metastasis virulence biomarkers (Ingenuity Pathway Analysis Knowledge Base)
Paper: Dietary fat alters pulmonary metastasis of mammary cancers through cancer autonomous and non-autonomous changesin gene expression. Michele La Merrill, et al. Clin Exp Metastasis. 2010 Feb;27(2):107-116. PMC6314014, F2
Automatic matches of the figure's words to Homo sapiens gene names (unchecked): SPSB1, SERPINF1, NAMPT, AEBP1, LOXL1, NRP1, GJA1, ELN, BGN, SCARF2, HSPG2, TGFB3, NID1, CX3CR1, PCOLCE, CTSK, FCGRT, FSTL1, TIMP1, LRG1

Caption: Top network of metastasis virulence biomarkers (Ingenuity Pathway Analysis Knowledge Base). The gene expression data from individual mammary tumor samples were ordered such that 25% (33 samples) of the total samples came from mice with no surface- or section-metastatic lesions and the longest tumor onset. Gene expression data from these 33 samples served as the reference group when paired with the gene expression data of 33 mammary tumor samples from mice that had the most sectional metastatic lesions detected (AMD66), and when paired with the gene expression data of 33 mammary tumor samples from mice that had the most superficial metastatic lesions detected (MET66). The differential expression of genes common to both the AMD66 and MET66 analyses was further restricted to genes expressed in human adipose or breast to define the set of metastasis virulence biomarkers. Gene networks depict the direct physical (solid) or indirect (dashed) interactions of molecules and genes’ products, including those genes not identified as significant on the microarrays, thus networks are ranked such that the highest ranked network contains the highest number of significantly expressed genes. Red nodes denote significant upregulation in high virulent mammary tumors relative to non-virulent mammary tumors (Q < 0.05). Green nodes denote significant downregulation in high virulent mammary tumors relative to non-virulent mammary tumors (Q < 0.05)
